Reaction: PMF [side 1] + fagopyritol A3 [side 1] = PMF [side 2] + fagopyritol A3 [side 2]
Mass and charge balanced. Transport between compartments.
Compounds:
- PMF (MNXM01; mnx:PMF), H, charge 1, SMILES [H+]
- fagopyritol A3 (MNXM731780; metacycM:CPD-8258), C24H42O21, charge 0, SMILES OC[C@H]1O[C@H](OC[C@H]2O[C@H](OC[C@H]3O[C@H](O[C@H]4[C@H](O)[C@@H](O)[C@@H](O)[C@H](O)[C@@H]4O)[C@H](O)[C@@H](O)[C@H]3O)[C@H](O)[C@@H](O)[C@H]2O)[C@H](O)[C@@H](O)[C@H]1O

The same reaction in each source database:
- ModelSEED: H+ [outside] + O-alpha-D-galactopyranosyl-(1->6)-O-alpha-D-galactopyranosyl-(1->6)-O-alpha-D-galactopyranosyl-(1->3)-1D-chiro-inositol [outside] = H+ [inside] + O-alpha-D-galactopyranosyl-(1->6)-O-alpha-D-galactopyranosyl-(1->6)-O-alpha-D-galactopyranosyl-(1->3)-1D-chiro-inositol [inside]

Names: TRANS-RXNAVI-26524.ce.brachyexp.CPD-8258_CPD-8258

Source identifiers: ModelSEED rxn29600
MetaNetX MNXR178886
